sroG-ribB
Escherichia coli K-12 MG1655, RegulonDB 14.5

Location: 3183813-3184718, reverse strand
Promoter sequences: the transcription start is the capital letter

Genes in order:
1. sroG (None)
2. ribB (b3041): 3,4-dihydroxy-2-butanone-4-phosphate synthase

Transcription units:
- sroG, ribB, from promoter ribBp, start 0 from sroG, sequence aaccagaattatgtgaagctatgcgttgctgccgctaatcattagcgttatagtgaatccGcttattctcagggcggggcg; ends at a mapped terminator. Strong evidence, PMID 14602901.
